Pathway: phosphatidylethanolamine biosynthesis
Organism: Sodalis glossinidius (strain morsitans)

Class: Phospholipid metabolism

Sub-pathway: phosphatidylethanolamine from CDP-diacylglycerol
Step 2 of 2: Phosphatidylserine decarboxylase proenzyme, gene psd (SG0312), UniProt Q2NW88, EC 4.1.1.65
  a 1,2-diacyl-sn-glycero-3-phospho-L-serine + H(+) = a 1,2-diacyl-sn-glycero-3-phosphoethanolamine + CO2 [RHEA:20828]
  Cofactors: pyruvate
  Location: Cell membrane; Peripheral membrane protein
  Function: Catalyzes the formation of phosphatidylethanolamine (PtdEtn) from phosphatidylserine (PtdSer).
  Evidence for the pathway: by sequence model
